Fabp6: innate immunity interactions
Curated in InnateDB. Organism: Mus musculus.

- Foxa1 physically associates with Fabp6 promoter (physical association; Fabp6 DNA). chromatin immunoprecipitation assay, hepatoma cell line, PMID 14521963